BCHE-KRT10 complex
Homo sapiens, CORUM

Butyrylcholinesterase (BChE), an enzyme existing mainly as a glycosylated soluble tetramer, plays an important role in the metabolism of many drugs. Binding studies revealed that BChE interacts with a number of proteins in the human serum. Pull-down studies showed that probably all detected keratin and the immune system proteins bind non-specifically, while proteins, i.e., ApoA-I, clusterin, vitronectin, and serum albumin, seem to bind more specifically to BChE protein.

Functions: cholinesterase activity
Drugs: Tacrine was withdrawn from the market in 2013 due to its hepatotoxicity (PMID: 31311169).
Cell line: human blood serum
Purification: coimmunoprecipitation; mass spectrometry studies of complexes; pull down; western blot
Reference: PMID 34639003

Subunits (2):
- BCHE (butyrylcholinesterase): Cholinesterase
- KRT10 (keratin 10): Keratin, type I cytoskeletal 10
